treR regulon
Bacillus subtilis subsp. subtilis str. 168, Abasy Atlas

Regulator gene: BSU07820, transcriptional regulator (TreR-trehalose)

Repressed targets (3):
- treA (BSU07810), trehalose-6-phosphate hydrolase: weak evidence
- treP (BSU07800), PTS system trehalose-specific EIIBC component: weak evidence
- treR (BSU07820), trehalose operon transcriptional repressor: weak evidence
